A KEGG ortholog group

Pathways
  Two-component system (map02020)
  Quorum sensing (map02024)

This ortholog is stage 0 sporulation protein B (sporulation initiation phosphotransferase).
KEGG ortholog K06375
Symbol: spo0B
EC: 2.7.-.-

Genes in model organisms
  Bacillus subtilis subsp. subtilis 168: spo0B

Cross-references
  GO: 0016774

References
  Jiang M et al. Multiple histidine kinases regulate entry into stationary phase and sporulation in Bacillus subtilis. Mol Microbiol 38:535-42 (2000) doi:10.1046/j.1365-2958.2000.02148.x
